ribose degradation locus of Bacteroides thetaiotaomicron (PUL0026)
============================================================

Experimentally studied polysaccharide utilization locus (dbCAN-PUL).
Substrate: ribose
Direction: degradation
Organism: Bacteroides thetaiotaomicron
Genome: AE015928.1, 3477149-3489799
Loci: BT2802-BT2809
Evidence: qPCR, Western Blot, RNA-Seq, enzyme activity assay
PMID: 31901520
CAZyme families: GH35
Paper: A Ribose-Scavenging System Confers Colonization Fitness on the Human Gut Symbiont Bacteroides thetaiotaomicron in a Diet-Specific Manner. 31901520, Cell Host Microbe. 2020 Jan 8;27(1):79-92.e9. doi: 10.1016/j.chom.2019.11.009. Epub 2019 Dec 31.

Efficient nutrient acquisition in the human gut is essential for microbial persistence. Although polysaccharides have been well-studied nutrients for the gut microbiome, other resources such as nucleic acids and nucleosides are less studied. We describe several ribose-utilization systems (RUSs) that are broadly represented in Bacteroidetes and appear to have diversified to access ribose from a variety of substrates. One Bacteroides thetaiotaomicron RUS variant is critical for competitive gut colonization in a diet-specific fashion. We used molecular genetics to probe the required functions of the system and the nature of the nutrient source(s) underlying this phenotype. Two RUS-encoded ribokinases were the only components required for this effect, presumably because they generate ribose-phosphate derivatives from products of an unlinked but essential nucleoside phosphorylase. Our results underscore the extensive mechanisms that gut symbionts have evolved to access nutrients and the potential for unexpected dependencies among systems that mediate colonization and persistence.

Genes in order:

BT_2802, 1-1542 (+): conserved hypothetical protein
BT_2803, 1729-2694 (+): signal transduction protein, PfkB
BT_2804, 2734-3669 (+): signal transduction protein, PfkB
BT_2805, 3682-6933 (+): transporter, TC 1.B.14.6.1
BT_2806, 6946-8946 (+): SusD homolog
BT_2807, 8980-10599 (+): CAZyme, GH35
BT_2808, 10611-11627 (+): putative inosine-uridine preferring nucleoside hydrolase
BT_2809, 11647-12651 (+): putative integral membrane protein